Reaction: nitrite + 2 e(-) = nitrate + H2O
Not balanced or not checked.
Compounds:
- nitrite (MNXM107; chebi:16301), NO2, charge -1, SMILES O=N[O-]
- e(-) (MNXM861; chebi:10545)
- nitrate (MNXM732398; chebi:17632), NO3, charge -1, SMILES O=[N+]([O-])[O-]
- H2O (WATER; mnx:WATER), H2O, charge 0, SMILES [H]O[H]

The same reaction in each source database:
- ModelSEED: 2 H+ + Nitrite + 2 e- = H2O + Nitrate

Names: RXN-12827.c

Source identifiers: ModelSEED rxn28219
MetaNetX MNXR178231
